Pathway: L-serine biosynthesis
Organism: Desulfosudis oleivorans (strain DSM 6200 / JCM 39069 / Hxd3) (Desulfococcus oleovorans)

Class: Amino-acid biosynthesis

Sub-pathway: L-serine from 3-phospho-D-glycerate
Step 2 of 3: Phosphoserine aminotransferase, gene serC (Dole_3221), UniProt A9A0A5, EC 2.6.1.52
  O-phospho-L-serine + 2-oxoglutarate = 3-phosphooxypyruvate + L-glutamate [RHEA:14329]
  4-(phosphooxy)-L-threonine + 2-oxoglutarate = (R)-3-hydroxy-2-oxo-4-phosphooxybutanoate + L-glutamate [RHEA:16573]
  Cofactors: pyridoxal 5'-phosphate
  Location: Cytoplasm
  Evidence for the pathway: by sequence model
